# Targets of PDR8

Organism: Saccharomyces cerevisiae S288C
Source: Saccharomyces Genome Database

Targets (5):
- SDS24 (YBR214W), Sds24p: microarray RNA expression level
- PHO89 (YBR296C), Pho89p: microarray RNA expression level
- HSP30 (YCR021C), Hsp30p: microarray RNA expression level
- QDR2 (YIL121W), cation transporter: microarray RNA expression level
- JJJ1 (YNL227C), Jjj1p: microarray RNA expression level

Regulator gene: YLR266C, Pdr8p
